Chorismate biosynthesis in Mesorhizobium japonicum (strain LMG 29417 / CECT 9101 / MAFF 303099) (Mesorhizobium loti (strain MAFF 303099))

Class: Metabolic intermediate biosynthesis

Sub-pathway: chorismate from D-erythrose 4-phosphate and phosphoenolpyruvate
Step 2 of 7: 3-dehydroquinate synthase, gene aroB (mll3571), UniProt Q98FY1, EC 4.2.3.4
  7-phospho-2-dehydro-3-deoxy-D-arabino-heptonate = 3-dehydroquinate + phosphate [RHEA:21968]
  Cofactors: NAD(+), Co(2+), Zn(2+)
  Location: Cytoplasm
  Evidence for the pathway: by sequence model
Step 3 of 7: 3-dehydroquinate dehydratase, gene aroQ (mll0207), UniProt Q98NC1, EC 4.2.1.10
  3-dehydroquinate = 3-dehydroshikimate + H2O [RHEA:21096]
  Evidence for the pathway: by sequence model
Step 4 of 7: Shikimate dehydrogenase (NADP(+)), gene aroE (mlr4492), UniProt Q98DY3, EC 1.1.1.25
  shikimate + NADP(+) = 3-dehydroshikimate + NADPH + H(+) [RHEA:17737]
  Evidence for the pathway: by sequence model
Step 5 of 7: Shikimate kinase, gene aroK (mll3573), UniProt Q98FY0, EC 2.7.1.71
  shikimate + ATP = 3-phosphoshikimate + ADP + H(+) [RHEA:13121]
  Cofactors: Mg(2+)
  Location: Cytoplasm
  Evidence for the pathway: by sequence model
Step 6 of 7: 3-phosphoshikimate 1-carboxyvinyltransferase, gene aroA (mll5213), UniProt Q98CC1, EC 2.5.1.19
  3-phosphoshikimate + phosphoenolpyruvate => 5-O-(1-carboxyvinyl)-3-phosphoshikimate + phosphate [RHEA:21256]
  Location: Cytoplasm
  Evidence for the pathway: by sequence model
Step 7 of 7: Chorismate synthase, gene aroC (mlr7461), UniProt Q985Z4, EC 4.2.3.5
  5-O-(1-carboxyvinyl)-3-phosphoshikimate = chorismate + phosphate [RHEA:21020]
  Cofactors: FMNH2
  Evidence for the pathway: by sequence model
